Organism: Homo sapiens

Regulation collected from pathway and interaction resources:
BTK (Tyrosine-protein kinase BTK) acts on [this gene product] [HPRD, NetPath, PhosphoPoint, SPIKE, Wang; PMID 14614850, 15046600, 14614854]
ARF6 (ADP-ribosylation factor 6) activates [this gene product] [SIGNOR; PMID 14565977]
ARHGAP1 (Rho GTPase-activating protein 1) activates [this gene product] [CA1, Cui2007, Wang; PMID 8868471]
CASP3 (Caspase-3) inhibits [this gene product] [CA1, Cui2007, Wang; PMID 11042212]
CSNK2A1 (Casein kinase II subunit alpha) activates [this gene product] [PhosphoNetworks, PhosphoSite, SIGNOR, iPTMnet, phosphoELM; PMID 10508590]
PRKD1 (Serine/threonine-protein kinase D1) inhibits [this gene product] [PhosphoSite, SIGNOR, iPTMnet; PMID 16563698]
TEC (Tyrosine-protein kinase Tec) acts on [this gene product] [HPRD, PhosphoPoint, SPIKE; PMID 14614854]
Signalling regulators without a cited paper, each activates [this gene product]: ROCK1, ROCK2 [Wang]
ESR1 (Estrogen receptor) regulates transcription of [this gene product] [HTRIdb, PAZAR, ReMap, DoRothEA confidence B; PMID 18414489]
FOXP3 (Forkhead box protein P3) regulates transcription of [this gene product] [HTRIdb; PMID 20554955]
Phosphorylation at Ser304 by CSNK2A1 [KEA, PhosphoNetworks, PhosphoSite, SIGNOR, phosphoELM; PMID 10508590]
Phosphorylation at Thr376 by PRKD1 [PhosphoSite, SIGNOR; PMID 16563698]
Binding partners, no direction known: RAC1 [HPRD, SPIKE; PMID 7629060]

Intercellular roles and location: intracellular, plasma membrane, receptor
NetPath pathways: B cell receptor (BCR)

Target: PIP4K2A
Identifier: P48426
Protein name: Phosphatidylinositol 5-phosphate 4-kinase type-2 alpha